ModelSEED biochemistry: compounds

(2R)-2-methylbutanoyl-CoA (cpd39105): formula C26H40N7O17P3S, charge -4; SMILES CC[C@@H](C)C(=O)SCCNC(=O)CCNC(=O)[C@H](O)C(C)(C)COP(=O)([O-])OP(=O)([O-])OC[C@H]1O[C@@H](n2cnc3c(N)ncnc32)[C@H](O)[C@@H]1OP(=O)([O-])[O-]; InChIKey LYNVNYDEQMMNMZ-KPOKFQMXSA-J; ChEBI 156439; reaction: H+ + (2R)-2-methylbutanoyl-CoA + oxidized [electron-transfer flavoprotein] <=> Reduced electron-transferring flavoprotein + ethylacryloyl-CoA (rxn55832)
ethylacryloyl-CoA (cpd39106): formula C26H38N7O17P3S, charge -4; SMILES C=C(CC)C(=O)SCCNC(=O)CCNC(=O)[C@H](O)C(C)(C)COP(=O)([O-])OP(=O)([O-])OC[C@H]1O[C@@H](n2cnc3c(N)ncnc32)[C@H](O)[C@@H]1OP(=O)([O-])[O-]; InChIKey AFGOUAJMIYVFTF-DJVIHCHSSA-J; synonyms (2-methylidene)oxybutanoyl-CoA; ChEBI 156440; reaction: H+ + (2R)-2-methylbutanoyl-CoA + oxidized [electron-transfer flavoprotein] <=> Reduced electron-transferring flavoprotein + ethylacryloyl-CoA (rxn55832)
novofumigatonin (cpd39110): formula C25H34O8, charge 0; SMILES C[C@H]1CC[C@H]2C(C)(C)OC(=O)C=C[C@]2(CO)[C@]12C[C@]1(C)[C@@H](C)[C@H]3C(=O)O[C@@]4(C)O[C@@]1(O[C@@H]34)O2; InChIKey SWGQNGCZUALAAZ-VCGJBDIASA-N; ChEBI 156460; reaction: O2 + 2-Oxoglutarate + fumigatonoid C => H2O + CO2 + Succinate + novofumigatonin (rxn56240)
a 5'-(N(7)-methyl 5'-triphosphoguanosine)-ribonucleoside residue (cpd39111): formula C16H22N5O17P3R2, charge -2; SMILES *O[C@H]1[C@@H](O)[C@H](*)O[C@@H]1COP(=O)([O-])OP(=O)([O-])OP(=O)([O-])OC[C@H]1O[C@@H](n2c[n+](C)c3c(=O)[nH]c(N)nc32)[C@H](O)[C@@H]1O; synonyms m7GpppN residue; ChEBI 156461
a 5'-end (N(2),N(2),N(7)-trimethyl 5'-triphosphoguanosine)-purine ribonucleoside residue (cpd39112): formula C18H26N5O17P3R2, charge -2; SMILES *O[C@H]1[C@@H](O)[C@H](*)O[C@@H]1COP(=O)([O-])OP(=O)([O-])OP(=O)([O-])OC[C@H]1O[C@@H](n2c[n+](C)c3c(=O)[nH]c(N(C)C)nc32)[C@H](O)[C@@H]1O; ChEBI 156462
a 5'-end (N(2),N(2),N(7)-trimethyl 5'-triphosphoguanosine)-guanosine residue (cpd39116): formula C23H30N10O18P3R, charge -2; SMILES *O[C@H]1[C@@H](O)[C@H](n2cnc3c(=O)[nH]c(N)nc32)O[C@@H]1COP(=O)([O-])OP(=O)([O-])OP(=O)([O-])OC[C@H]1O[C@@H](n2c[n+](C)c3c(=O)[nH]c(N(C)C)nc32)[C@H](O)[C@@H]1O; ChEBI 156474
a 5'-end (N(2),N(2),N(7)-trimethyl 5'-triphosphoguanosine)-adenosine residue (cpd39117): formula C23H30N10O17P3R, charge -2; SMILES *O[C@H]1[C@@H](O)[C@H](n2cnc3c(N)ncnc32)O[C@@H]1COP(=O)([O-])OP(=O)([O-])OP(=O)([O-])OC[C@H]1O[C@@H](n2c[n+](C)c3c(=O)[nH]c(N(C)C)nc32)[C@H](O)[C@@H]1O; ChEBI 156475
G5'ppp5'm(2')AACA-mRNA (cpd39118): formula C51H59N22O36P6R, charge -6; SMILES *[C@H]1[C@@H](O)[C@H](n2cnc3c(N)ncnc32)O[C@@H]1COP(=O)([O-])O[C@H]1[C@@H](O)[C@H](n2cc(C)c(=O)[nH]c2=O)O[C@@H]1COP(=O)([O-])O[C@H]1[C@@H](O)[C@H](n2cnc3c(N)ncnc32)O[C@@H]1COP(=O)([O-])O[C@H]1[C@@H](OC)[C@H](n2cnc3c(N)ncnc32)O[C@@H]1COP(=O)([O-])OP(=O)([O-])OP(=O)([O-])OC[C@H]1O[C@@H](n2cnc3c(=O)[nH]c(N)nc32)[C@H](O)[C@@H]1O; synonyms a 5'-(5'-triphosphoguanosine)-(2'-O-methyladenylyl)-adenylyl-cytidyl-adenosine residue; ChEBI 156482
m(7)G5'ppp5'm(2')AACA-mRNA (cpd39119): formula C52H62N22O36P6R, charge -5; SMILES *[C@H]1[C@@H](O)[C@H](n2cnc3c(N)ncnc32)O[C@@H]1COP(=O)([O-])O[C@H]1[C@@H](O)[C@H](n2cc(C)c(=O)[nH]c2=O)O[C@@H]1COP(=O)([O-])O[C@H]1[C@@H](O)[C@H](n2cnc3c(N)ncnc32)O[C@@H]1COP(=O)([O-])O[C@H]1[C@@H](OC)[C@H](n2cnc3c(N)ncnc32)O[C@@H]1COP(=O)([O-])OP(=O)([O-])OP(=O)([O-])OC[C@H]1O[C@@H](n2c[n+](C)c3c(=O)[nH]c(N)nc32)[C@H](O)[C@@H]1O; synonyms a 5'-(N(7) methyl5'-triphosphoguanosine)-(2'-O-methyladenylyl)-adenylyl-cytidyl-adenosine residue; ChEBI 156483
G5'ppp5'AACA-mRNA (cpd39120): formula C50H57N22O36P6R, charge -6; SMILES *[C@H]1[C@@H](O)[C@H](n2cnc3c(N)ncnc32)O[C@@H]1COP(=O)([O-])O[C@H]1[C@@H](O)[C@H](n2cc(C)c(=O)[nH]c2=O)O[C@@H]1COP(=O)([O-])O[C@H]1[C@@H](O)[C@H](n2cnc3c(N)ncnc32)O[C@@H]1COP(=O)([O-])O[C@H]1[C@@H](O)[C@H](n2cnc3c(N)ncnc32)O[C@@H]1COP(=O)([O-])OP(=O)([O-])OP(=O)([O-])OC[C@H]1O[C@@H](n2cnc3c(=O)[nH]c(N)nc32)[C@H](O)[C@@H]1O; synonyms a 5'-(5'-triphosphoguanosine)-adenylyl-adenylyl-cytidyl-adenosine residue; ChEBI 156484
2-methylbutyl butanoate (cpd39121): formula C9H18O2, charge 0; SMILES CCCC(=O)OCC(C)CC; InChIKey MBZKQDXXFMITAC-UHFFFAOYSA-N; ChEBI 156490; reaction: Butyryl-CoA + 2-methyl-n-butanol <=> CoA + 2-methylbutyl butanoate (rxn55869)
hexyl 2-methylbutanoate (cpd39122): formula C11H22O2, charge 0; SMILES CCCCCCOC(=O)C(C)CC; InChIKey YUECNVSODFDKOQ-UHFFFAOYSA-N; ChEBI 156491; reaction: 2-Methylbutyryl-CoA + hexanol <=> CoA + hexyl 2-methylbutanoate (rxn55872)
hexyl hexanoate (cpd39123): formula C12H24O2, charge 0; SMILES CCCCCCOC(=O)CCCCC; InChIKey NCDCLPBOMHPFCV-UHFFFAOYSA-N; synonyms capryl caproate; hexanoic acid hexyl ester; hexanoic acid, hexyl ester; hexyl caproate; hexyl hexoate; n-hexyl caproate; n-hexyl hexanoate; n-hexyl n-hexanoate; ChEBI 156492; reaction: Hexanoyl-CoA + hexanol <=> CoA + hexyl hexanoate (rxn55873)
ppp5'AACA-mRNA (cpd39124): formula C40H46N17O32P6R, charge -6; SMILES *[C@H]1[C@@H](O)[C@H](n2cnc3c(N)ncnc32)O[C@@H]1COP(=O)([O-])O[C@H]1[C@@H](O)[C@H](n2cc(C)c(=O)[nH]c2=O)O[C@@H]1COP(=O)([O-])O[C@H]1[C@@H](O)[C@H](n2cnc3c(N)ncnc32)O[C@@H]1COP(=O)([O-])O[C@H]1[C@@H](O)[C@H](n2cnc3c(N)ncnc32)O[C@@H]1COP(=O)([O-])OP(=O)([O-])OP(=O)([O-])O; ChEBI 156503
2',3',3'-c-tri-AMP (cpd39125): formula C30H33N15O18P3, charge -3; SMILES Nc1ncnc2c1ncn2[C@@H]1O[C@@H]2COP(=O)([O-])O[C@@H]3[C@H](O)[C@@H](COP(=O)([O-])O[C@H]4[C@@H](O)[C@H](n5cnc6c(N)ncnc65)O[C@@H]4COP(=O)([O-])O[C@H]2[C@H]1O)O[C@H]3n1cnc2c(N)ncnc21; InChIKey KHEWXENMERNBOR-UQTMIEBXSA-K; synonyms 2'3'3'-cAAA; ChEBI 156512; reaction: 3 ATP <=> 3 PPi + 2',3',3'-c-tri-AMP (rxn55874)
C-terminal Gly-L-Val-L-Tyr residue (cpd39126): formula C16H22N3O5R, charge 0; SMILES *[NH2+]CC(=O)N[C@H](C(=O)N[C@@H](Cc1ccc(O)cc1)C(=O)[O-])C(C)C; synonyms a C-terminal [mycofactocin precursor peptide]-glycyl-L-valyl-L-tyrosine; MetaCyc MftA-C-Terminal-GVY; ChEBI 156515; reaction: S-Adenosyl-L-methionine + C-terminal Gly-L-Val-L-Tyr residue <=> CO2 + L-Methionine + 5'-Deoxyadenosine + a C-terminal [mycofactocin precursor peptide]-glycyl-L-valyl-decarboxylated L-tyrosine (rxn59813)
C-terminal Gly-N-{[(E)-2-(4-hydroxyphenyl)ethenyl]-3-methylbutanamide} residue (cpd39127): formula C15H21N3O3R, charge 1; SMILES *[NH2+]CC(=O)N[C@H](C(=O)N=CCc1ccc(O)cc1)C(C)C; ChEBI 156517
3beta,20alpha-dihydroxy-5beta-pregnane (cpd39129): formula C21H36O2, charge 0; SMILES C[C@H](O)[C@H]1CC[C@H]2[C@@H]3CC[C@@H]4C[C@@H](O)CC[C@]4(C)[C@H]3CC[C@]12C; InChIKey YWYQTGBBEZQBGO-HUTKLZKUSA-N; synonyms (3beta,5beta,20alpha)-Pregnane-3,20-diol; ChEBI 156526; reaction: NADPH + H+ + 3beta-Hydroxy-5beta-pregnane-20-one <=> NADP + 3beta,20alpha-dihydroxy-5beta-pregnane (rxn55876)
all-trans-3-hydroxyretinol (cpd39130): formula C20H30O2, charge 0; SMILES CC1=C(/C=C/C(C)=C/C=C/C(C)=C/CO)C(C)(C)CC(O)C1; InChIKey OBODKGDXEIUEIH-DAWLFQHYSA-N; synonyms 3-hydroxy-all-trans-retinol; 3-hydroxyretinol; MetaCyc All-trans-3-hydroxyretinol; ChEBI 156530; reaction: O2 + 2 H+ + Retinol + 2 Reduced adrenodoxin <=> H2O + 2 Oxidized adrenodoxin + all-trans-3-hydroxyretinol (rxn55882)
beta-D-Gal-(1->3)-beta-D-GalNAc-(1->4)-[alpha-Neu5Ac-(2->3)]-beta-D-Gal-(1->4)-D-Glc (cpd39131): formula C37H61N2O29, charge -1; SMILES CC(=O)N[C@H]1[C@H](O[C@@H]2[C@H](O[C@]3(C(=O)[O-])C[C@H](O)[C@@H](NC(C)=O)[C@H]([C@H](O)[C@H](O)CO)O3)[C@@H](O)[C@H](O[C@H]3[C@H](O)[C@@H](O)C(O)O[C@@H]3CO)O[C@@H]2CO)O[C@H](CO)[C@H](O)[C@@H]1O[C@@H]1O[C@H](CO)[C@H](O)[C@H](O)[C@H]1O; InChIKey NSWYGIPOSHIRHB-PMUPLFRPSA-M; synonyms beta-D-galactosyl-(1->3)-N-acetyl-beta-D-galactosaminyl-(1->4)-[N-acetyl-alpha-neuraminosyl-(2->3)]-beta-D-galactosyl-(1->4)-D-glucose(1-); ChEBI 156537; reaction: H2O + ganglioside GM1 <=> beta-D-Gal-(1->3)-beta-D-GalNAc-(1->4)-[alpha-Neu5Ac-(2->3)]-beta-D-Gal-(1->4)-D-Glc + an N-acyl-sphingoid base (rxn55888)
alpha-Fuc-(1->2)-beta-Gal-(1->3)-beta-GalNAc-(1->4)-[alpha-Neu5Ac-(2->3)]-beta-Gal-(1->4)-Glc (cpd39132): formula C43H71N2O33, charge -1; SMILES CC(=O)N[C@H]1[C@H](O[C@@H]2[C@H](O[C@]3(C(=O)[O-])C[C@H](O)[C@@H](NC(C)=O)[C@H]([C@H](O)[C@H](O)CO)O3)[C@@H](O)[C@H](O[C@H]3[C@H](O)[C@@H](O)C(O)O[C@@H]3CO)O[C@@H]2CO)O[C@H](CO)[C@H](O)[C@@H]1O[C@@H]1O[C@H](CO)[C@H](O)[C@H](O)[C@H]1O[C@@H]1O[C@@H](C)[C@@H](O)[C@@H](O)[C@@H]1O; InChIKey HZUOSHNDAQUEQC-URPMETKKSA-M; ChEBI 156538; reaction: H2O + ganglioside Fuc-GM1 <=> alpha-Fuc-(1->2)-beta-Gal-(1->3)-beta-GalNAc-(1->4)-[alpha-Neu5Ac-(2->3)]-beta-Gal-(1->4)-Glc + an N-acyl-sphingoid base (rxn55889)
2-methylbutyl hexanoate (cpd39133): formula C11H22O2, charge 0; SMILES CCCCCC(=O)OCC(C)CC; InChIKey ZWMQVDONBUJJLL-UHFFFAOYSA-N; ChEBI 156542; reaction: Hexanoyl-CoA + 2-methyl-n-butanol <=> CoA + 2-methylbutyl hexanoate (rxn55885)
S-(9Z-octadecenoyl)-4'-phosphopantetheine (cpd39134): formula C29H53N2O8PS, charge -2; SMILES CCCCCCCC/C=C\CCCCCCCC(=O)SCCNC(=O)CCNC(=O)[C@H](O)C(C)(C)COP(=O)([O-])[O-]; InChIKey AINKKKUPSQZPIP-VMAVNYORSA-L; synonyms (9Z)-octadecenoyl-4'-phosphopantetheine(2-); S-(9Z)-octadecenoyl-4'-phosphopantetheine(2-); ChEBI 156553; reaction: H2O + Oleoyl-CoA => Adenosine 3-5-bisphosphate + 2 H+ + S-(9Z-octadecenoyl)-4'-phosphopantetheine (rxn55893)
S-(5Z,8Z,11Z,14Z-eicosatetraenoyl)-4'-phosphopantetheine (cpd39135): formula C31H51N2O8PS, charge -2; SMILES CCCCC/C=C\C/C=C\C/C=C\C/C=C\CCCC(=O)SCCNC(=O)CCNC(=O)[C@H](O)C(C)(C)COP(=O)([O-])[O-]; InChIKey MOJJLJJUZFXGSD-SDQDSITQSA-L; synonyms (5Z,8Z,11Z,14Z)-eicosatetraenoyl-4'-phosphopantetheine(2-); S-(5Z,8Z,11Z,14Z-icosatetraenoyl)-4'-phosphopantetheine(2-); ChEBI 156554; reaction: H2O + Arachidonyl-CoA => Adenosine 3-5-bisphosphate + 2 H+ + S-(5Z,8Z,11Z,14Z-eicosatetraenoyl)-4'-phosphopantetheine (rxn55894)
an alpha-D-glucuronosyl-(1<->6)-1D-myo-inositol-1-phospho-N-[(R)-2-hydroxy-very-long-chain fatty acyl]-(R)-4-hydroxysphingoid base (cpd39136): formula C18H29NO19PR2, charge -1; SMILES *C(=O)C(O)[NH2+][C@@H](COP(=O)([O-])O[C@@H]1[C@H](O)[C@H](O)[C@@H](O)[C@H](O)[C@H]1O[C@H]1O[C@H](C(=O)[O-])[C@@H](O)[C@H](O)[C@H]1O)[C@H](O)[C@@H](*)O; ChEBI 156567; reaction: UDPglucuronate + a 1D-myo-inositol-1-phospho-N-[(R)-2-hydroxy-very-long-chain fatty acyl]-(R)-4-hydroxysphingoid base <=> UDP + an alpha-D-glucuronosyl-(1<->6)-1D-myo-inositol-1-phospho-N-[(R)-2-hydroxy-very-long-chain fatty acyl]-(R)-4-hydroxysphingoid base (rxn55896)
jolkinol C (cpd39138): formula C20H28O3, charge 0; SMILES C/C1=C\[C@H]2C(=O)[C@@H](C)C[C@]2(O)C(=O)/C(C)=C/[C@@H]2[C@H](CC1)C2(C)C; InChIKey IJTPHJTXFYPJHI-GPBLISQPSA-N; ChEBI 156580; reaction: 2 NAD + 4,5,8-trihydroxycasbene <=> 2 NADH + 2 H+ + jolkinol C (rxn55902)
an N-tetracosanoyl-sphingoid base (cpd39141): formula C27H54NO3R, charge 0; SMILES *[C@@H](O)[C@H](CO)NC(=O)CCCCCCCCCCCCCCCCCCCCCCC; synonyms C24:0 ceramide; ChEBI 157596; reaction: Lignoceroyl-CoA + Sphingoids <=> CoA + H+ + an N-tetracosanoyl-sphingoid base (rxn55910)
1,2-diacyl-3-(3-O-sulfo-beta-D-galactosyl)-sn-glycerol (cpd39146): formula C11H15O13R2S, charge -1; SMILES *C(=O)OC[C@H](CO[C@@H]1O[C@H](CO)[C@H](O)[C@H](OS(=O)(=O)[O-])[C@H]1O)OC(*)=O; ChEBI 157618; reaction: 3-phosphoadenylylsulfate + a 1,2-diacyl-3-O-(beta-D-galactosyl)-sn-glycerol <=> Adenosine 3-5-bisphosphate + H+ + 1,2-diacyl-3-(3-O-sulfo-beta-D-galactosyl)-sn-glycerol (rxn51436)
N-tetracosanoyl-(4R)-hydroxysphing-(8E)-enine (cpd39147): formula C42H83NO4, charge 0; SMILES CCCCCCCCC/C=C/CCC[C@@H](O)[C@@H](O)[C@H](CO)NC(=O)CCCCCCCCCCCCCCCCCCCCCCC; InChIKey WLPNRZCQBKEKIH-MYDHYNNLSA-N; synonyms (2S,3S,4R,8E)-N-tetracosanoyl-2-amino-1,3,4-octadec-8-enetriol; ChEBI 157620; reaction: Lignoceroyl-CoA + 4-hydroxy-trans-8-sphingenine <=> CoA + H+ + N-tetracosanoyl-(4R)-hydroxysphing-(8E)-enine (rxn55913)
N-tetracosanoyl-(4R)-hydroxysphing-(8Z)-enine (cpd39148): formula C42H83NO4, charge 0; SMILES CCCCCCCCC/C=C\CCC[C@@H](O)[C@@H](O)[C@H](CO)NC(=O)CCCCCCCCCCCCCCCCCCCCCCC; InChIKey WLPNRZCQBKEKIH-QGINQLESSA-N; synonyms (2S,3S,4R,8Z)-N-tetracosanoyl-2-amino-1,3,4-octadec-8-enetriol; ChEBI 157621; reaction: Lignoceroyl-CoA + 4-hydroxy-cis-8-sphingenine <=> CoA + H+ + N-tetracosanoyl-(4R)-hydroxysphing-(8Z)-enine (rxn55912)